Regulon: acoR regulon
Species: Pseudomonas aeruginosa PAO1
Database: Abasy Atlas
Regulator gene: PA4147, transcriptional regulator AcoR

Activated targets (6):
- acoB (PA4151), acetoin catabolism protein AcoB: strong evidence
- PA4148, short-chain dehydrogenase: strong evidence
- PA4149, hypothetical protein: strong evidence
- PA4150, dehydrogenase E1 component: strong evidence
- PA4153, 2,3-butanediol dehydrogenase: strong evidence
- PA4152, branched-chain alpha-keto acid dehydrogenase subunit E2: strong evidence
